A drug

Properties
Formula: C21H23ClN4O2. HCl
Exact mass: 434.1276
Mol weight: 435.3469

Efficacy
Sedative-hypnotic

The drug described above: Cloperidone hydrochloride (USAN)
KEGG drug D03558

Cross-references
CAS: 525-26-8
PubChem: 17397678
LigandBox: D03558
